Organism: Homo sapiens
Source: UniProt tissue, tissue

Members (4):
- APMAP, CBX1, CDC42EP4, NINJ1

Category: Embryonic tissues